pnrc2 (ZFIN:ZDB-GENE-030131-5475)
GO-CAM causal activity model. Organism: Danio rerio.

Annotated activities:
- pnrc2 acts causally upstream of or within nuclear-transcribed mRNA catabolic process [mutant phenotype: PMID 28648842]